Curated chemical-gene interactions, Comparative Toxicogenomics Database
Organism: Pan troglodytes

Interactions in context:
- the compound promotes the reaction [CYP3A4 protein results in increased oxidation of 7-benzyloxy-4-trifluoromethylcoumarin] (PMID 19299527)

Compound: Androstenedione (MeSH D000735)
